CA8 (Homo sapiens): relations recorded in HumanCyc
These relations were computed from reaction records, so a cited paper may support only one of the underlying steps.

CA8 catalyses a step that follows the step catalysed by ALDH6A1 [PMID 10947204]; SLC4A10; SLC4A5 [PMID 11788353]; SLC4A8 [PMID 11133997].
CA8 catalyses a step that precedes the step catalysed by BST1; CD38 [PMID 8253715]; DNM1; DNM1L; DNM2; DNM3; ENPP1; ENPP3; ENTPD1 [PMID 8529670, 8955160]; ENTPD3; ENTPD8; GAPDH; GCH1 [PMID 2500984, 8068008]; GGCX [PMID 9845520, 12475254]; LCMT2; LSG1; MTG1; NOCT [PMID 31147539]; NTPCR [PMID 17291528]; PAICS [PMID 2253271].
CA8 controls consumption of hydrogencarbonate.
CA8 controls production of carbon dioxide; water.